Caption: A simple network consisting of two parallel cascades with cross talk. The network consists of two pathways, X and Y. Pathway X has three components (x0, x1, and x2); component x0 is input signal itself, or is activated in manner that is strictly proportional to the input signal. (Because the input signal can have any shape, x0 can abstractly represent any upstream component, e.g., a receptor, a G-protein, a kinase, etc.) The parameters a1 and a2 are activation rate constants, and and are deactivation, or decay, rate constants. For example, a1 is the rate constant for the activation of x1 by x0, and is the rate constant for the deactivation of x1. (B) Outputs of this network in response to X signaling (that is, X input) and Y signaling. Signal x0 does not lead to the production of y2, because none of the components of X can activate or inhibit components of Y. Thus, the specificity of X with respect to Y and fidelity of Y with respect to X are complete (see text for definitions). In contrast, y1 (which might be a kinase of pathway Y) weakly activates x2 (which might be a transcription factor for pathway X), at a rate characterized by the “leak constant”, hleak. Thus, the specificity of Y and the fidelity of X are finite functions of hleak and other key parameters of the network. In particular, in the text it is shown that network specificity is proportional to 1/hleak. (C) Depiction of the ratios equal to the specificity of pathway Y and the fidelity of pathway X.
Paper: Mathematical Models of Specificity in Cell Signaling. Lee Bardwell, et al. Biophys J. 2007 May 15;92(10):3425-3441. PMC1853162, F2
Pathway figure: A simple network consisting of two parallel cascades with cross talk
